a long-chain (3S)-3-hydroxy fatty acyl-CoA = a long-chain (2E)-enoyl-CoA + H2O
Rhea reaction RHEA:78915

Left side:
- a long-chain (3S)-3-hydroxy fatty acyl-CoA [long-chain (3S)-hydroxy fatty acyl-CoA(4−)]: CHEBI:136757; formula C24H35N7O18P3SR, charge -4; SMILES *[C@H](O)CC(=O)SCCNC(=O)CCNC(=O)[C@H](O)C(C)(C)COP(=O)([O-])OP(=O)([O-])OC[C@H]1O[C@@H](n2cnc3c(N)ncnc32)[C@H](O)[C@@H]1OP(=O)([O-])[O-]
Right side:
- a long-chain (2E)-enoyl-CoA [long-chain 2,3-trans-enoyl CoA(4−)]: CHEBI:83727; formula C24H33N7O17P3SR, charge -4; SMILES */C=C/C(=O)SCCNC(=O)CCNC(=O)[C@H](O)C(C)(C)COP(=O)([O-])OP(=O)([O-])OC[C@H]1O[C@@H](n2cnc3c(N)ncnc32)[C@H](O)[C@@H]1OP(=O)([O-])[O-]
- H2O [water]: CHEBI:15377; formula H2O, charge 0; SMILES O
Reaction SMILES (left to right): *[C@H](O)CC(=O)SCCNC(=O)CCNC(=O)[C@H](O)C(C)(C)COP(=O)([O-])OP(=O)([O-])OC[C@H]1O[C@@H](N2C=NC3=C2N=CN=C3N)[C@H](O)[C@@H]1OP(=O)([O-])[O-]>>*/C=C/C(=O)SCCNC(=O)CCNC(=O)[C@H](O)C(C)(C)COP(=O)([O-])OP(=O)([O-])OC[C@H]1O[C@@H](N2C=NC3=C2N=CN=C3N)[C@H](O)[C@@H]1OP(=O)([O-])[O-].[H]O[H]
Status: approved, chemically balanced.
Gene Ontology function: GO:0018812 3-hydroxyacyl-CoA dehydratase activity
Comment: Parent reaction
Specific form of: a (3S)-3-hydroxyacyl-CoA = a (2E)-enoyl-CoA + H2O (RHEA:16105)
General form of 27 reaction(s):
- (3S)-hydroxyhexadecanoyl-CoA = (2E)-hexadecenoyl-CoA + H2O (RHEA:31163)
- (3S)-hydroxytetradecanoyl-CoA = (2E)-tetradecenoyl-CoA + H2O (RHEA:31171)
- (2E,9Z)-octadecadienoyl-CoA + H2O = (3S)-hydroxy-(9Z-octadecenoyl)-CoA (RHEA:47424)
- (2E,7Z)-hexadecadienoyl-CoA + H2O = (3S)-hydroxy-(7Z-hexadecenoyl)-CoA (RHEA:47436)
- (2E,5Z)-tetradecadienoyl-CoA + H2O = (3S)-hydroxy-(5Z-tetradecenoyl)-CoA (RHEA:47452)
- (3S)-hydroxydocosanoyl-CoA = (2E)-docosenoyl-CoA + H2O (RHEA:78575)
- (3S)-hydroxyeicosanoyl-CoA = (2E)-eicosenoyl-CoA + H2O (RHEA:78591)
- (3S)-hydroxyoctadecanoyl-CoA = (2E)-octadecenoyl-CoA + H2O (RHEA:78603)
- (2E,9Z)-hexadecadienoyl-CoA + H2O = (3S)-hydroxy-(9Z-hexadecenoyl)-CoA (RHEA:82923)
- (2E,7Z)-tetradecadienoyl-CoA + H2O = (3S)-hydroxy-(7Z)-tetradecenoyl-CoA (RHEA:82995)
- (2E,11Z)-octadecadienoyl-CoA + H2O = (3S)-hydroxy-(11Z)-octadecenoyl-CoA (RHEA:83027)
- (2E,13Z)-docosadienoyl-CoA + H2O = (3S)-hydroxy-(13Z)-docosenoyl-CoA (RHEA:83063)
- (2E,11Z)-eicosadienoyl-CoA + H2O = (3S)-hydroxy-(11Z)-eicosenoyl-CoA (RHEA:83067)
- (2E,6Z)-hexadecadienoyl-CoA + H2O = (3S)-hydroxy-(6Z)-hexadecenoyl-CoA (RHEA:83147)
- (2E,6Z)-octadecadienoyl-CoA + H2O = (3S)-hydroxy-(6Z)-octadecenoyl-CoA (RHEA:83211)
- (2E,11Z)-docosadienoyl-CoA + H2O = (3S)-hydroxy-(11Z)-docosenoyl-CoA (RHEA:83323)
- (2E,9Z)-eicosadienoyl-CoA + H2O = (3S)-hydroxy-(9Z)-eicosenoyl-CoA (RHEA:83359)
- (2E,7Z)-octadecadienoyl-CoA + H2O = (3S)-hydroxy-(7Z)-octadecenoyl-CoA (RHEA:83375)
- (2E,5Z)-hexadecadienoyl-CoA + H2O = (3S)-hydroxy-(5Z)-hexadecenoyl-CoA (RHEA:83391)
- (3S)-hydroxy-(9Z,12Z)-octadecadienoyl-CoA = (2E,9Z,12Z)-octadecatrienoyl-CoA + H2O (RHEA:84395)
- (3S)-hydroxy-(7Z,10Z)-hexadecadienoyl-CoA = (2E,7Z,10Z)-hexadecatrienoyl-CoA + H2O (RHEA:84399)
- (2E,8Z)-tetradecadienoyl-CoA + H2O = (3S)-hydroxy-(8Z)-tetradecenoyl-CoA (RHEA:84403)
- (2E,9Z,12Z,15Z)-octadecatetraenoyl-CoA + H2O = (3S)-hydroxy-(9Z,12Z,15Z)-octadecatrienoyl-CoA (RHEA:84627)
- (2E,7Z,10Z,13Z)-hexadecatetraenoyl-CoA + H2O = (3S)-hydroxy-(7Z,10Z,13Z)-hexadecatrienoyl-CoA (RHEA:84631)
- (2E,8Z,11Z)-tetradecatrienoyl-CoA + H2O = (3S)-hydroxy-(8Z,11Z)-tetradecadienoyl-CoA (RHEA:84655)
- (2E,6Z,9Z,12Z)-octadecatetraenoyl-CoA + H2O = (3S)-hydroxy-(6Z,9Z,12Z)-octadecatrienoyl-CoA (RHEA:84667)
- (2E,6Z,9Z,12Z,15Z)-octadecapentaenoyl-CoA + H2O = (3S)-hydroxy-(6Z,9Z,12Z,15Z)-octadecatetraenoyl-CoA (RHEA:85127)
